D-idonate (cpd33581) in ModelSEED biochemistry

formula C6H11O7, charge -1, mass 195.149; SMILES O=C([O-])[C@@H](O)[C@H](O)[C@@H](O)[C@H](O)CO; InChIKey RGHNJXZEOKUKBD-LECHCGJUSA-M

MetaCyc CPD-14807

Consumed in:
- NADP + D-idonate <=> NADPH + H+ + 5-dehydro-L-gluconate (rxn43149)
- D-idonate => H2O + 2-Dehydro-3-deoxy-D-galactonate (rxn45416)